PDCL (Homo sapiens): relations recorded in PhosphoSitePlus

PDCL has its phosphorylation controlled by CSNK2A1 [PMID 15585822, 15889144, 16717095, 18669648, 19413330, 19651622 and 16 more].